Reaction: 3-oxotetradecanoyl-CoA + H(+) + NADPH = (3R)-hydroxytetradecanoyl-CoA + NADP(+)
Mass and charge balanced.
Compounds:
- 3-oxotetradecanoyl-CoA (MNXM1103776; chebi:62543), C35H56N7O18P3S, charge -4, SMILES CCCCCCCCCCCC(=O)CC(=O)SCCNC(=O)CCNC(=O)[C@H](O)C(C)(C)COP(=O)([O-])OP(=O)([O-])OC[C@H]1O[C@@H](N2C=NC3=C2N=CN=C3N)[C@H](O)[C@@H]1OP(=O)([O-])[O-]
- H(+) (MNXM1; mnx:PROTON), H, charge 1, SMILES [H+]
- NADPH (MNXM738702; chebi:57783), C21H26N7O17P3, charge -4, SMILES NC(=O)C1=CN([C@@H]2O[C@H](COP(=O)([O-])OP(=O)([O-])OC[C@H]3O[C@@H](N4C=NC5=C4N=CN=C5N)[C@H](OP(=O)([O-])[O-])[C@@H]3O)[C@@H](O)[C@H]2O)C=CC1
- (3R)-hydroxytetradecanoyl-CoA (MNXM162724; chebi:74277), C35H58N7O18P3S, charge -4, SMILES CCCCCCCCCCC[C@@H](O)CC(=O)SCCNC(=O)CCNC(=O)[C@H](O)C(C)(C)COP(=O)([O-])OP(=O)([O-])OC[C@H]1O[C@@H](N2C=NC3=C2N=CN=C3N)[C@H](O)[C@@H]1OP(=O)([O-])[O-]
- NADP(+) (MNXM5; chebi:58349), C21H25N7O17P3, charge -3, SMILES NC(=O)C1=CC=C[N+]([C@@H]2O[C@H](COP(=O)([O-])OP(=O)([O-])OC[C@H]3O[C@@H](N4C=NC5=C4N=CN=C5N)[C@H](OP(=O)([O-])[O-])[C@@H]3O)[C@@H](O)[C@H]2O)=C1

The same reaction in each source database:
- BiGG: Nicotinamide adenine dinucleotide phosphate + (R)-3-hydroxytetradecanoyl-coa = 3-Oxotetradecanoyl-CoA + H+ + Nicotinamide adenine dinucleotide phosphate - reduced
- ModelSEED: NADPH + H+ + 3-Oxotetradecanoyl-CoA = NADP + (R)-3-hydroxytetradecanoyl-coa

Names: 3R 3 Hydroxyacyl CoANADP oxidoreductase; (3R)-3-Hydroxyacyl-CoA:NADP+ oxidoreductase; RHACOAR140; acetoacetyl-CoA reductase
EC numbers: 1.1.1.36 (acetoacetyl-CoA reductase)
Source identifiers: BiGG RHACOAR140, ModelSEED rxn12769
MetaNetX MNXR188802
